MRPL1: innate immunity interactions
Curated in InnateDB. Organism: Homo sapiens.

- APP physically associates with MRPL1 (physical association). protein array, PMID 21832049